LDHA (Homo sapiens): relations recorded in HumanCyc
Pathway Commons derived these pairs by rule from the database's reactions. Any PMIDs belong to those reactions, and may not test the pair.

LDHA catalyses a step that follows the step catalysed by AGXT [PMID 6783036, 11276087]; AGXT2 [PMID 9038835, 9783918, 9927705, 11276087, 15240345, 15987839 and 1 more]; CTH [PMID 10108, 21765, 6461656, 10727430, 11276087, 15189131 and 2 more]; GPT [PMID 1931970, 2440048, 11276087, 11377399, 11863375, 15240094]; GPT2 [PMID 2440048, 11276087, 11377399, 11863375, 15240094]; HOGA1 [PMID 11276087, 21998747]; KYAT1 [PMID 7883047, 11276087]; KYAT3 [PMID 11276087]; LDHD [PMID 2440048, 11276087, 11377399, 11955284, 12127981, 15240094]; ME1 [PMID 1935931, 1993674, 1996957, 2440048, 3435492, 7757881 and 12 more]; ME2 [PMID 1993674, 9927705, 11276087, 15987839]; ME3 [PMID 1993674, 9927705, 11276087, 15987839]; MPST [PMID 2440048, 4828222, 11276087, 11377399, 15240094, 16107337]; NPL [PMID 1996957, 2440048, 3435492, 11276087, 11377399, 16147865 and 4 more]; PKLR [PMID 1896471, 1996957, 2040271, 2440048, 3126495, 3435492 and 12 more]; PKM [PMID 1854723, 1896471, 1996957, 2040271, 2440048, 3126495 and 13 more]; SDS [PMID 10108, 21765, 11276087, 12361482, 18342636]; SLC16A1 [PMID 11276087]; SLC16A7 [PMID 10108, 21765, 2440048, 7835905, 8476015, 9425115 and 13 more]; SLC16A8 [PMID 2440048, 7835905, 8476015, 9425115, 9508842, 9649795 and 10 more].